(2Z,4Z)-2-Hydroxyhexa-2,4-dienoate (cpd21473) in ModelSEED biochemistry

formula C6H7O3, charge -1, mass 128.0; SMILES C/C=C\C=C(/O)C(=O)[O-]; InChIKey VPGPQVKJUYKKNN-LDIADDGTSA-M

Synonyms: (2Z,4Z)-2-Hydroxyhexa-2,4-dienoic acid

KEGG C20240; MetaCyc CPD-13712

Formed in:
- H2O + 3-Hydroxy-5,9,17-trioxo-4,5:9,10-disecoandrosta-1(10),2-dien-4-oate => H+ + 3-[(3aS,4S,7aS)-7a-Methyl-1,5-dioxo-octahydro-1H-inden-4-yl]propanoate + (2Z,4Z)-2-Hydroxyhexa-2,4-dienoate (rxn16721, EC 3.7.1.17)
Consumed in:
- H2O + (2Z,4Z)-2-Hydroxyhexa-2,4-dienoate <=> 4-Hydroxy-2-oxohexanoate (rxn16807, EC 4.2.1.132)